N-acetylserine
Rattus norvegicus, Comparative Toxicogenomics Database, MeSH C012162

Effects on cell and tissue processes:
- [Cisplatin affects amino acid metabolic process] which results in increased abundance of N-acetylserine, in Serum (PMID 39182635)
- [Saccharin affects metabolic process] which results in decreased abundance of N-acetylserine, in Feces (PMID 35588986)
